L-arginine biosynthesis in Aliarcobacter butzleri (strain RM4018) (Arcobacter butzleri)

Class: Amino-acid biosynthesis

Sub-pathway: L-arginine from L-ornithine and carbamoyl phosphate
Step 2 of 3: Argininosuccinate synthase, gene argG (Abu_1279), UniProt A8EUB2, EC 6.3.4.5
  L-citrulline + L-aspartate + ATP = 2-(N(omega)-L-arginino)succinate + AMP + diphosphate + H(+) [RHEA:10932]
  Location: Cytoplasm
  Evidence for the pathway: by sequence model
Step 3 of 3: Argininosuccinate lyase, gene argH (Abu_0616), UniProt A8ESF7, EC 4.3.2.1
  2-(N(omega)-L-arginino)succinate = fumarate + L-arginine [RHEA:24020]
  Location: Cytoplasm
  Evidence for the pathway: by sequence model

Sub-pathway: N(2)-acetyl-L-ornithine from L-glutamate
Step 2 of 4: Acetylglutamate kinase, gene argB (Abu_2068), UniProt A8EWG2, EC 2.7.2.8
  N-acetyl-L-glutamate + ATP = N-acetyl-L-glutamyl 5-phosphate + ADP [RHEA:14629]
  Location: Cytoplasm
  Evidence for the pathway: by sequence model
